Rgs4-Mor complex
Rattus norvegicus, CORUM

Functions: opioid receptor signaling pathway
Cell line: Brain
Purification: coimmunoprecipitation
Reference: PMID 26119705

Subunits (2):
- Oprm1 (opioid receptor, mu 1): Mu-type opioid receptor
- Rgs4 (regulator of G-protein signaling 4): Regulator of G-protein signaling 4
